Operon: ybhD
Species: Escherichia coli K-12 MG1655
Database: RegulonDB 14.5
Location: 799622-800575, reverse strand
Promoter sequences: the transcription start is the capital letter

Genes in order:
1. ybhD (b0768): putative DNA-binding transcriptional regulator YbhD

Transcription units:
- ybhD; activated by Nac. Weak evidence.
